Caption: This model highlights the main differences in glucose and fatty acids utilization between quiescent (A) and highly proliferative cells (B). Red arrows indicate preferred metabolic pathway. In non-proliferating cells glucose can either be used for glycogen or fatty acids synthesis, or can be converted to pyruvate through basal rate of glycolysis that occurs in the cytoplasm. Pyruvate is then imported into the mitochondrion where it is decarboxylated to acetyl Coa or oxalacetate (OAA). Circulating fatty acids are also imported into non-proliferating cells were they are stored as triglycerides or oxidized into the mitochondrion to generate acetyl-CoA. Acetyl-CoA derived from both glucose and fatty acids is then oxidized through TCA cycle that produces intermediate citrate that is directed toward mitochondrial OXPHOS to generate ATP. In contrast, in proliferative cancer cells, the glycolytic flux is largely increased and most of the imported glucose is converted to the glycolytic end-product, pyruvate. The resulting pyruvate is mainly converted to lactate which is secreted from the cells, whereas the remaining pyruvate is converted to acetyl-CoA, which in turn is directed toward de novo FA synthesis. Circulating fatty acids are also mainly oxidized to generate acetyl-CoA. Acetyl-CoA derived from both glucose and fatty acids is then oxidized through TCA cycle to produced intermediate citrate. The resulting citrate is not directed toward OXPHOS but rather is exported to the cytoplasm where it is re-converted to acetyl-CoA, which, in turn, is used for de novo fatty acids biosynthesis.Abbreviations: Glc, glucose; FA, fatty acids; OAA, oxaloacetate; TCA, tricarboxylic acid; OXPHOS, oxidative phosphorylation.
Paper: Metabolism and proliferation share common regulatory pathways in cancer cells. Vanessa Fritz, et al. Oncogene. ;29(31):4369-4377. PMC3004916, F1
Pathway figure: Metabolism and proliferation share common regulatory pathways in cancer cells
